Caption: The study was designed to screen transcriptome in clinical and cellular levels of breast cancer. The DEGs were identified in two groups. PPI was performed to analyze the association between the common DEGs and ER related pathway. And then, Enrichment analysis was conducted to understand the function of DEGs; Survival analysis was conducted to find the association of DEGs with ER signal pathway; qRT-PCR was performed to validate RNAseq results.
Paper: Transcriptome profiling identified differentially expressed genes and pathways associated with tamoxifen resistance in human breast cancer. Xin Men, et al. Oncotarget. 2018 Jan 9;9(3):4074-4089. PMC5790522, F1
Pathway figure: Transcriptome profiling identified differentially expressed genes and pathways associated with tamoxifen resistance in human breast cancer
